MNXR135928: phosphatidylglycerol transport via ABC system (n-C18:1, periplasm)

Reaction: Phosphatidylglycerol dioctadec-11-enoyl [side 1] + H(+) [side 2] + ADP [side 2] + phosphate [side 2] = Phosphatidylglycerol dioctadec-11-enoyl [side 2] + ATP [side 2] + H2O [side 2]
Mass and charge balanced. Transport between compartments.
Compounds:
- Phosphatidylglycerol dioctadec-11-enoyl (MNXM162552; seedM:cpd15541)
- H(+) (MNXM1; mnx:PROTON), H, charge 1, SMILES [H+]
- ADP (MNXM40333; chebi:456216), C10H12N5O10P2, charge -3, SMILES NC1=NC=NC2=C1N=CN2[C@@H]1O[C@H](COP(=O)([O-])OP(=O)([O-])[O-])[C@@H](O)[C@H]1O
- phosphate (MNXM9; chebi:43474), HO4P, charge -2, SMILES [H]OP(=O)([O-])[O-]
- ATP (MNXM3; chebi:30616), C10H12N5O13P3, charge -4, SMILES NC1=NC=NC2=C1N=CN2[C@@H]1O[C@H](COP(=O)([O-])OP(=O)([O-])OP(=O)([O-])[O-])[C@@H](O)[C@H]1O
- H2O (WATER; mnx:WATER), H2O, charge 0, SMILES [H]O[H]

The same reaction in each source database:
- ModelSEED rxn09091 (phosphatidylglycerol transport via ABC system (n-C18:1, periplasm); PG181abcpp; phosphatidylglycerol transport via ABC system (n-C18:1)): H2O [inside] + ATP [inside] + Phosphatidylglycerol dioctadec-11-enoyl [inside] = ADP [inside] + Phosphate [inside] + H+ [inside] + Phosphatidylglycerol dioctadec-11-enoyl [outside]
